EC 1.1.1.72: glycerol dehydrogenase (NADP(+))

Class: Oxidoreductases (EC 1.-.-.-) > Acting on the CH-OH group of donors (EC 1.1.-.-) > With NAD(+) or NADP(+) as acceptor (EC 1.1.1.-)
Reaction catalysed:
- glycerol + NADP(+) = D-glyceraldehyde + NADPH + H(+)
Rhea reactions: glycerol + NADP(+) = D-glyceraldehyde + NADPH + H(+) (RHEA:23592)

Swiss-Prot proteins (1 in 1 organisms):
- Aspergillus niger: P55804
